Pathway figure: Subpathway-GMir: identifying miRNA-mediated metabolic subpathways by integrating condition-specific genes, microRNAs, and pathway topologies
Paper: Subpathway-GMir: identifying miRNA-mediated metabolic subpathways by integrating condition-specific genes, microRNAs, and pathway topologies. Li Feng, et al. Oncotarget. 2015 Nov 17;6(36):39151-39164. PMC4770763, Figure 3
Candidate Homo sapiens genes, from OCR of the figure and alias matching: ALDH2, MT-CO2, GPAT2, LPL, GPX8, PNLIP, AGK, PTGES, PTGDS, PGD, CBR3, DGKD, DGKI, G6PD, PKM, GPI, ENO2, ENO3, FBP1, MIR520B, PGAM2, MIR520E, ALDOA, BPGM, TKT

Caption: Ellipse, triangle and circle nodes represent genes, miRNAs and metabolites, respectively. Red and grey nodes represent differential and non-differential genes and/or miRNAs, respectively, and purple nodes represent metabolites. A. Arachidonic acid metabolic subpathway (path:00590_1, FDR = 4.07E-12). B. Glycerolipid metabolic subpathway (path:00561_1, FDR = 1.52E-10). C. Pentose phosphate metabolic subpathway (path:00030_1, FDR = 6.28E-09).
